MNXR101278: L LACt3

Reaction: PMF [side 1] + (S)-lactate [side 2] = PMF [side 2] + (S)-lactate [side 1]
Mass and charge balanced. Transport between compartments.
Compounds:
- PMF (MNXM01; mnx:PMF), H, charge 1, SMILES [H+]
- (S)-lactate (MNXM1371363; chebi:16651), C3H5O3, charge -1, SMILES C[C@H](O)C(=O)[O-]

The same reaction in each source database:
- BiGG L_LACt3 (L LACt3): H+ [cytosol] + L-Lactate [extracellular] = L-Lactate [cytosol] + H+ [extracellular]
- ModelSEED rxn10818 (L-lactate transport out via proton antiport; L_LACt3): H+ [outside] + L-Lactate [inside] = H+ [inside] + L-Lactate [outside]
